Pathway figure: Schematic depicting mTOR pathway components
Paper: Focal Cortical Dysplasia. Peter B. Crino. Semin Neurol. 2015 Jun;35(3):201-208. PMC6413691, F2
Candidate Mus musculus genes, from OCR of the figure and alias matching: Ps, Tsc2, Tsc1, Eif4e, Stat3

Caption: Schematic depicting mTOR pathway components. Growth factor (GF) receptor-mediated signaling drives the mTOR pathway. Note the mTOR inhibitor rapamycin site of effect. At several key points, individual focal cortical dysplasia (FCD) subtypes are listed next to site of gene mutation in the pathway. For example, tuberous sclerosis complex (TSC) is associated with mutations in either TSC1 or TSC2, FCD with AKT mutations, and FFEVF to DEPDC5 mutations. Hemimegalencephaly has been linked to mutations in PI3K, MTOR. Megalencephaly (ME) has been associated with mutations in PI3K, TBC1D7, and MTOR. Pretzel syndrome (PS) is linked to STRADA mutations and is associated with ME and FCD. For other associations, see text.
